Pathway figure: Focused protein-protein interaction network highlighting key differentially expressed genes in mitochondrial function
Paper: PMC12962111
Automatic matches of the figure's words to Homo sapiens gene names (unchecked): NDUFA5, NDUFA13, NDUFC1, COX7C, DLD, NDUFA1, CYCS, UQCRHL, COX7B, UQCRH, COX6C, EPHA4, C1QL1, ITGAM, DKK1, C1QA, C1QB, CX3CR1, CX3CL1, ITGB1, TREM2, C3, ADGRB3, C1QC
